Pathway: CTP biosynthesis via de novo pathway
Organism: Laribacter hongkongensis (strain HLHK9)

Class: Pyrimidine metabolism

Sub-pathway: CTP from UDP
Step 2 of 2: CTP synthase, gene pyrG (LHK_00545), UniProt C1DCC1, EC 6.3.4.2
  UTP + L-glutamine + ATP + H2O = CTP + L-glutamate + ADP + phosphate + 2 H(+) [RHEA:26426]
  L-glutamine + H2O = L-glutamate + NH4(+) [RHEA:15889]
  UTP + NH4(+) + ATP = CTP + ADP + phosphate + 2 H(+) [RHEA:16597]
  Regulation: Allosterically activated by GTP, when glutamine is the substrate; GTP has no effect on the reaction when ammonia is the substrate. The allosteric effector GTP functions by stabilizing the protein conformation that binds the tetrahedral intermediate(s) formed during glutamine hydrolysis. Inhibited by the product CTP, via allosteric rather than competitive inhibition.
  Function: Catalyzes the ATP-dependent amination of UTP to CTP with either L-glutamine or ammonia as the source of nitrogen. Regulates intracellular CTP levels through interactions with the four ribonucleotide triphosphates.
  Evidence for the pathway: by sequence model
